# hsa-miR-29a-5p

Organism: Homo sapiens
Source: miRTarBase
Content: experimentally tested microRNA to target interactions; genes are those of the organism named

Repressed targets with strong evidence (13):
- COL3A1 (collagen type III alpha 1 chain): Flow, Immunohistochemistry, qRT-PCR, Western blot; PMID 25786138
- DHRS4 (dehydrogenase/reductase 4): Luciferase reporter assay, Western blotting (site UUGUUCACCUCACAAAAUCAGC); PMID 33014873
- DKK1 (dickkopf Wnt signaling pathway inhibitor 1): Luciferase reporter assay, qRT-PCR, Western blot; PMID 25846459
- GSAP (gamma-secretase activating protein): Luciferase reporter assay, Western blotting, Immunofluorescence, qRT-PCR, ELISA (site AACUGAAUUUGUACUAAAUCAGA); PMID 33945189
- GSK3B (glycogen synthase kinase 3 beta): Luciferase reporter assay, qRT-PCR, Western blot; PMID 25846459
- HDAC9 (histone deacetylase 9): Luciferase reporter assay, Western blot (site AAACUUGAUUAAAACUGGUGCUU, AAACUUGAUUAAAACACCACGAU); PMID 26441331
- PDGFA (platelet derived growth factor subunit A): Western blotting, Immunocytochemistry (ICC), Luciferase reporter assay, qRT-PCR (site TTACCTGTATTAACAGAAATGTGTGTGTGTGG); PMID 31482267
- PDGFC (platelet derived growth factor C): Western blotting, Immunocytochemistry (ICC), Luciferase reporter assay, qRT-PCR (site UGGCAAUUUAAAAGAAAAUCAGU); PMID 31482267
- PTEN (phosphatase and tensin homolog): Luciferase reporter assay, Western blot (site CATTTTCAATAACTTATTGGTGCTG, CATTTTCAATAACTTTAACCACGAG); PMID 27548517
- SPARC (secreted protein acidic and cysteine rich): Flow, Immunohistochemistry, qRT-PCR, Western blot; PMID 25786138
- ST2 (suppression of tumorigenicity 2): Luciferase reporter assay, qRT-PCR, Western blot; PMID 25857925
- TAB1 (TGF-beta activated kinase 1 (MAP3K7) binding protein 1): ELISA, Luciferase reporter assay, qRT-PCR, Western blot; PMID 25549087
- TRAF4 (TNF receptor associated factor 4): Luciferase reporter assay; PMID 33171493

Weak evidence from HITS-CLIP, PMID 19536157 (11):
- CFHR3 (complement factor H related 3)
- GANAB (glucosidase II alpha subunit)
- GAREM1 (GRB2 associated regulator of MAPK1 subtype 1)
- GEM (GTP binding protein overexpressed in skeletal muscle)
- GRHL1 (grainyhead like transcription factor 1)
- HLF (HLF transcription factor, PAR bZIP family member)
- POLL (DNA polymerase lambda)
- PROSER2 (proline and serine rich 2)
- SPOPL (speckle type BTB/POZ protein like)
- SRPX2 (sushi repeat containing protein X-linked 2)
- TSLIG3B (tRNA splicing ligase complex subunit 3B)

Weak evidence from HITS-CLIP, PMID 23313552 (2):
- NRIP1 (nuclear receptor interacting protein 1)
- PLAC8 (placenta associated 8)

Weak evidence from HITS-CLIP, PMID 23824327 (20):
DCTN6 RBM20 MARCHF6 PPP1R12B ZCCHC24 TECPR2 LILRB2 AMMECR1L CXCR2 BMPR1A RAB30 PAQR3 FOXN3 WNK3 RALGAPB DPF3 ZNF730 HRH1 FGF19 KCNN3

Weak evidence from HITS-CLIP, PMID 27418678 (3):
- CCAR1 (cell division cycle and apoptosis regulator 1)
- METTL27 (methyltransferase like 27)
- ZRSR2P1 (ZRSR2 pseudogene 1)

Weak evidence from PAR-CLIP, PMID 20371350 (10):
PMAIP1, VAMP3, RCC2, FJX1, RPL17-C18orf32, IKZF4, GPR82, CLSPN, C18orf32, AAK1

Weak evidence from PAR-CLIP, PMID 21572407 (9):
- RPF2 (ribosome production factor 2 homolog)
- ZNF460 (zinc finger protein 460)
- PPP3CB (protein phosphatase 3 catalytic subunit beta)
- HOXA10 (homeobox A10)
- PUM1 (pumilio RNA binding family member 1)
- GPR180 (G protein-coupled receptor 180)
- DHX33 (DEAH-box helicase 33)
- NDUFB5 (NADH:ubiquinone oxidoreductase subunit B5)
- SH3GLB1 (SH3 domain containing GRB2 like, endophilin B1)

Weak evidence from PAR-CLIP, PMID 22012620 (10):
AHSA2P, CCN1, CMBL, HACD3, HSD17B12, IYD, MTPN, TMSB4X, UBE2D4, ZNF626

Weak evidence from PAR-CLIP, PMID 22100165 (7):
FOXN2, MAPK6, SOWAHB, STK17A, TMPRSS15, TOR1A, ZBTB20

Weak evidence from PAR-CLIP, PMID 22291592 (2):
PTPRT, SLC1A5

Weak evidence from PAR-CLIP, PMID 23446348 (11):
N4BP2L2, GATAD2B, NDUFV3, XIAP, HINFP, GTPBP10, SLC24A2, ZNF226, NUP93, NTMT1, NWD1

Weak evidence from PAR-CLIP, PMID 23592263 (4):
- H6PD (hexose-6-phosphate dehydrogenase/glucose 1-dehydrogenase)
- SLC25A16 (solute carrier family 25 member 16)
- SLC38A7 (solute carrier family 38 member 7)
- TASOR2 (transcription activation suppressor family member 2)

Weak evidence from PAR-CLIP, PMID 24398324 (1):
- TMOD3 (tropomodulin 3)
